Causal activity model. Organism: Danio rerio.

1. activity of paqr5b [mutant phenotype: PMID 39420013]
   is causally upstream of or within olfactory bulb development [mutant phenotype: PMID 39420013]

Gene products: paqr5b

Model: Olfactory bulb development enabled by paqr5b Drer